MNXR180365: TR_met556_c_m

Reaction: 3-aminopropanal [side 1] = 3-aminopropanal [side 2]
Mass and charge balanced. Transport between compartments.

The same reaction in each source database:
- ModelSEED rxn33749 (TR_met556_c_m): 3-Aminopropanal [inside] = 3-Aminopropanal [outside]
- ModelSEED rxn33752 (TR_met556_c_x): 3-Aminopropanal [inside] = 3-Aminopropanal [outside]
- ModelSEED rxn33753 (TR_met556_c_p): 3-Aminopropanal [inside] = 3-Aminopropanal [outside]
